Pathway: peptidoglycan biosynthesis
Organism: Escherichia coli O81 (strain ED1a)

Class: Cell wall biogenesis

Member: Phospho-N-acetylmuramoyl-pentapeptide-transferase, gene mraY (ECED1_0088), UniProt B7MNU6, EC 2.7.8.13
  UDP-N-acetyl-alpha-D-muramoyl-L-alanyl-gamma-D-glutamyl-meso-2,6-diaminopimeloyl-D-alanyl-D-alanine + di-trans,octa-cis-undecaprenyl phosphate = di-trans,octa-cis-undecaprenyl diphospho-N-acetyl-alpha-D-muramoyl-L-alanyl-D-glutamyl-meso-2,6-diaminopimeloyl-D-alanyl-D-alanine + UMP [RHEA:28386]
  Cofactors: Mg(2+)
  Location: Cell inner membrane; Multi-pass membrane protein
  Evidence for the pathway: by sequence model
Member: Biosynthetic peptidoglycan transglycosylase, gene mtgA (ECED1_3866), UniProt B7N364, EC 2.4.99.28
  [GlcNAc-(1->4)-Mur2Ac(oyl-L-Ala-gamma-D-Glu-L-Lys-D-Ala-D-Ala)](n)-di-trans,octa-cis-undecaprenyl diphosphate + beta-D-GlcNAc-(1->4)-Mur2Ac(oyl-L-Ala-gamma-D-Glu-L-Lys-D-Ala-D-Ala)-di-trans,octa-cis-undecaprenyl diphosphate = [GlcNAc-(1->4)-Mur2Ac(oyl-L-Ala-gamma-D-Glu-L-Lys-D-Ala-D-Ala)](n+1)-di-trans,octa-cis-undecaprenyl diphosphate + di-trans,octa-cis-undecaprenyl diphosphate + H(+) [RHEA:23708]
  Location: Cell inner membrane; Single-pass membrane protein
  Function: Peptidoglycan polymerase that catalyzes glycan chain elongation from lipid-linked precursors.
  Evidence for the pathway: by sequence model
Member: UDP-N-acetylglucosamine 1-carboxyvinyltransferase, gene murA (ECED1_3847), UniProt B7N0X1, EC 2.5.1.7
  phosphoenolpyruvate + UDP-N-acetyl-alpha-D-glucosamine = UDP-N-acetyl-3-O-(1-carboxyvinyl)-alpha-D-glucosamine + phosphate [RHEA:18681]
  Location: Cytoplasm
  Evidence for the pathway: by sequence model
Member: UDP-N-acetylmuramate--L-alanine ligase, gene murC (ECED1_0092), UniProt B7MNV0, EC 6.3.2.8
  UDP-N-acetyl-alpha-D-muramate + L-alanine + ATP = UDP-N-acetyl-alpha-D-muramoyl-L-alanine + ADP + phosphate + H(+) [RHEA:23372]
  Location: Cytoplasm
  Function: Cell wall formation.
  Evidence for the pathway: by sequence model
Member: UDP-N-acetylglucosamine--N-acetylmuramyl-(pentapeptide) pyrophosphoryl-undecaprenol N-acetylglucosamine transferase, gene murG (ECED1_0091), UniProt B7MNU9, EC 2.4.1.227
  di-trans,octa-cis-undecaprenyl diphospho-N-acetyl-alpha-D-muramoyl-L-alanyl-D-glutamyl-meso-2,6-diaminopimeloyl-D-alanyl-D-alanine + UDP-N-acetyl-alpha-D-glucosamine = di-trans,octa-cis-undecaprenyl diphospho-[N-acetyl-alpha-D-glucosaminyl-(1->4)]-N-acetyl-alpha-D-muramoyl-L-alanyl-D-glutamyl-meso-2,6-diaminopimeloyl-D-alanyl-D-alanine + UDP + H(+) [RHEA:31227]
  Location: Cell inner membrane; Peripheral membrane protein; Cytoplasmic side
  Function: Cell wall formation. Catalyzes the transfer of a GlcNAc subunit on undecaprenyl-pyrophosphoryl-MurNAc-pentapeptide (lipid intermediate I) to form undecaprenyl-pyrophosphoryl-MurNAc-(pentapeptide)GlcNAc (lipid intermediate II).
  Evidence for the pathway: by sequence model
Member: Glutamate racemase, gene murI (ECED1_4676), UniProt B7MR95, EC 5.1.1.3
  L-glutamate = D-glutamate [RHEA:12813]
  Function: Provides the (R)-glutamate required for cell wall biosynthesis.
  Evidence for the pathway: by sequence model
